Pathway: S-adenosyl-L-methionine biosynthesis
Organism: Idiomarina loihiensis (strain ATCC BAA-735 / DSM 15497 / L2-TR)

Class: Amino-acid biosynthesis

Sub-pathway: S-adenosyl-L-methionine from L-methionine
Step 1 of 1: S-adenosylmethionine synthase, gene metK (IL2215), UniProt Q5QVM7, EC 2.5.1.6
  L-methionine + ATP + H2O = S-adenosyl-L-methionine + phosphate + diphosphate [RHEA:21080]
  Cofactors: Mg(2+), K(+)
  Location: Cytoplasm
  Function: Catalyzes the formation of S-adenosylmethionine (AdoMet) from methionine and ATP. The overall synthetic reaction is composed of two sequential steps, AdoMet formation and the subsequent tripolyphosphate hydrolysis which occurs prior to release of AdoMet from the enzyme.
  Evidence for the pathway: by sequence model
